UBC4 (SGD:S000000286)
Organism: Saccharomyces cerevisiae S288C
Type: Gene Ontology causal activity model

Annotated activities:
- UBC4 acts in mitochondria-associated ubiquitin-dependent protein catabolic process [mutant phenotype: PMID 32118579]
- UBC4 acts in ubiquitin-dependent protein catabolic process via the multivesicular body sorting pathway [mutant phenotype: PMID 11788821]
- UBC4 acts in cytoplasm protein quality control by the ubiquitin-proteasome system (input TPK2) [mutant phenotype: PMID 20462952]
- UBC4 has proteasome binding; part of cellular response to heat [direct assay: PMID 10848595]
- UBC4 has protein-macromolecule adaptor activity [direct assay: PMID 11788821]
- UBC4 has ubiquitin binding [direct assay: PMID 21357418]
- UBC4 has ubiquitin-protein transferase activity [direct assay: PMID 2154373]
Other statements:
- UBC4 (located in cytoplasm) [direct assay: PMID 20598539]
- UBC4 (located in nucleus) [direct assay: PMID 20598539]